Reaction: UTP + D-Glucose <-> UDP + D-Glucose 6-phosphate (SABIO-RK)

Acer pseudoplatanus: glucokinase (EC 2.7.1.2). Source: A novel sucrose synthase pathway for sucrose degradation in cultured sycamore cells (PMID 16664934).
  D-Glucose + UTP => D-Glucose 6-phosphate + UDP; tissue cell suspension culture; pH 7, 25 °C; Km(UTP) 0.006 M, concentration(D-Glucose) 0.002 M, concentration(UTP) 0.0001 to 0.0005 M, Vmax 3e-06 mol s^-1 g^-1
Mycobacterium tuberculosis: glucokinase (EC 2.7.1.2), ppgK (A5U654). Source: Purification of polyphosphate and ATP glucose phosphotransferase from Mycobacterium tuberculosis H37Ra: evidence that poly(P) and ATP glucokinase activities are catalyzed by the same enzyme (PMID 8381043).
  UTP + D-Glucose => UDP + D-Glucose 6-phosphate; pH 8.6, 30 °C; kcat 36.83 s^-1, concentration(D-Glucose) 0.0138 M, Km(UTP) 0.00219 M, kcat/Km(UTP) 1.683e+04 M^-1 s^-1
Oryctolagus cuniculus: hexokinase (EC 2.7.1.1). Source: Solubilization, purification, and properties of rabbit brain hexokinase (PMID 7114848).
  D-Glucose + UTP => D-Glucose 6-phosphate + UDP; tissue brain; rate law Michaelis-Menten; pH 8.1, 37 °C; Km(UTP) 0.03 M, concentration(D-Glucose) 0.005 M
Solanum chacoense: hexokinase (EC 2.7.1.1).
  UTP + D-Glucose => D-Glucose 6-phosphate + UDP; rate law Michaelis-Menten; recombinant; pH 8, 30 °C; kcat 3.02 s^-1, kcat/Km(UTP) 1400 M^-1 s^-1, concentration(D-Glucose) 0.005 M, Km(UTP) 0.0022 M
Trypanosoma brucei: hexokinase (EC 2.7.1.1).
  D-Glucose + UTP => D-Glucose 6-phosphate + UDP; rate law Michaelis-Menten; recombinant; pH 7.9; kcat 40 s^-1, concentration(D-Glucose) 0.02 M, concentration(UTP) 5e-05 to 0.05 M, Km(UTP) 0.00015 ± 7e-05 M, concentration(Magnesium chloride) 0.033 M
Trypanosoma cruzi: hexokinase (EC 2.7.1.1).
  D-Glucose + UTP => D-Glucose 6-phosphate + UDP; rate law Michaelis-Menten; pH 7.4, 37 °C; Km(UTP) 0.0023 M, concentration(D-Glucose) 0.01 M